EC 4.2.99.21: isochorismate lyase (BRENDA) (part 2 of 2)
Reaction: isochorismate = salicylate + pyruvate

Svarcova, M.; Kratky, M.; Vinsova, J. Investigation of potential inhibitors of chorismate-utilizing enzymes (2015), Curr. Med. Chem., 22, 1383-1399 .
Organisms: Mycobacterium tuberculosis, Mycobacterium tuberculosis ATCC 25618, no activity in Homo sapiens, Yersinia enterocolitica, Yersinia pestis, Pseudomonas aeruginosa, Pseudomonas aeruginosa ATCC 15692 / DSM 22644 / CIP 104116 / JCM 14847 / LMG 12228 / 1C / PRS 101 / PAO1
Protein: mbtI (P9WFX1) [Mycobacterium tuberculosis, Mycobacterium tuberculosis ATCC 25618]; pchB (Q51507) [Pseudomonas aeruginosa, Pseudomonas aeruginosa ATCC 15692 / DSM 22644 / CIP 104116 / JCM 14847 / LMG 12228 / 1C / PRS 101 / PAO1]
Reaction and mechanism: isochorismate = salicylate + pyruvate (overall reaction, salicylate sythase converts chorismate into salicylate via an isochorismate intermediate) [Yersinia pestis, Yersinia enterocolitica, Mycobacterium tuberculosis]
Natural substrates and products: isochorismate -> salicylate + pyruvate [Yersinia pestis, Yersinia enterocolitica, Pseudomonas aeruginosa, Mycobacterium tuberculosis, Mycobacterium tuberculosis ATCC 25618, Pseudomonas aeruginosa ATCC 15692 / DSM 22644 / CIP 104116 / JCM 14847 / LMG 12228 / 1C / PRS 101 / PAO1]
Substrates and products: the bifunctional salicylate synthase converts chorismate into salicylate through a two-step reaction, exhibiting both isochorismate synthase (EC 5.4.4.2) and isochorismate lyase (EC 4.2.99.21) activities [Yersinia pestis, Yersinia enterocolitica, Mycobacterium tuberculosis, Mycobacterium tuberculosis ATCC 25618]
Metals and ions: Mg2+ (required) [Yersinia pestis, Yersinia enterocolitica, Pseudomonas aeruginosa, Mycobacterium tuberculosis]
Inhibitors (-): (4R,5R)-5-(carboxymethoxy)-4-hydroxycyclohex-1-ene-1-carboxylic acid [Yersinia enterocolitica]; (4R,5R)-5-[(1-carboxyethenyl)oxy]-4-hydroxycyclohex-1-ene-1-carboxylic acid [Mycobacterium tuberculosis, Yersinia enterocolitica, Yersinia pestis]; (4R,5R)-5-[(1-carboxyethenyl)oxy]-4-hydroxycyclohex-1-ene-1-carboxylic acid (inhibition of salicylate synthase activity) [Pseudomonas aeruginosa]; (4R,5R)-5-[(1R)-1-carboxyethoxy]-4-hydroxycyclohex-1-ene-1-carboxylic acid [Yersinia enterocolitica]; (4R,5R)-5-[(1S)-1-carboxyethoxy]-4-hydroxycyclohex-1-ene-1-carboxylic acid [Yersinia enterocolitica]; (4R,5R)-5-[(2-carboxyprop-2-en-1-yl)oxy]-4-hydroxycyclohex-1-ene-1-carboxylic acid [Yersinia enterocolitica]; 1-(2-sulfanylidene-2,3-dihydro-1H-benzimidazol-1-yl)ethan-1-one [Mycobacterium tuberculosis]; 2-amino-3-(1-carboxyethoxy)benzoic acid [Yersinia enterocolitica]; 3-(1-carboxyethoxy)-2-hydroxybenzoic acid [Yersinia enterocolitica]; 3-(1-carboxyethoxy)-2-nitrobenzoic acid [Yersinia enterocolitica]; 3-(1-carboxyethoxy)-4,5-dihydroxybenzoic acid [Mycobacterium tuberculosis]; 3-(1-carboxyethoxy)-4-(hydroxymethyl)benzoic acid [Yersinia enterocolitica]; 3-(1-carboxyethoxy)-4-(sulfanylmethyl)benzoic acid [Yersinia enterocolitica]; 3-(1-carboxyethoxy)-4-hydroxybenzoic acid [Yersinia enterocolitica]; 3-(1-carboxyethoxy)-4-methoxybenzoic acid [Yersinia enterocolitica]; 3-(1-carboxyethoxy)-4-methylbenzoic acid [Yersinia enterocolitica]; 3-(1-carboxyethoxy)benzoic acid [Yersinia enterocolitica]; 3-(3,4-dichlorobenzene-1-sulfonyl)benzene-1-sulfonamide [Mycobacterium tuberculosis]; 3-([(E)-1-carboxy-2-[2-(trifluoromethyl)phenyl]ethenyl]oxy)-2-hydroxybenzoic acid [Mycobacterium tuberculosis]; 3-([(E)-1-carboxy-2-[3-(trifluoromethyl)phenyl]ethenyl]oxy)-2-hydroxybenzoic acid [Mycobacterium tuberculosis]; 3-([(E)-1-carboxy-2-[4-(trifluoromethyl)phenyl]ethenyl]oxy)-2-hydroxybenzoic acid [Mycobacterium tuberculosis]; 3-([(E)-2-[2-(acetyloxy)phenyl]-1-carboxyethenyl]oxy)-2-hydroxybenzoic acid [Mycobacterium tuberculosis]; 3-([(E)-2-[3-(acetyloxy)phenyl]-1-carboxyethenyl]oxy)-2-hydroxybenzoic acid [Mycobacterium tuberculosis]; 3-([(E)-2-[4-(acetyloxy)phenyl]-1-carboxyethenyl]oxy)-2-hydroxybenzoic acid [Mycobacterium tuberculosis]; 3-[(1-carboxyethenyl)oxy]-4,5-dihydroxybenzoic acid [Mycobacterium tuberculosis]; 3-[(1-carboxyethenyl)oxy]-4-hydroxybenzoic acid [Mycobacterium tuberculosis]; 3-[(1-carboxyethenyl)oxy]benzoic acid [Mycobacterium tuberculosis]; 3-[(2-carboxyprop-2-en-1-yl)oxy]-4,5-dihydroxybenzoic acid [Mycobacterium tuberculosis]; 3-[[(1E)-1-carboxy-3-methylbut-1-en-1-yl]oxy]-4-hydroxybenzoic acid [Mycobacterium tuberculosis]; 3-[[(1E)-1-carboxy-3-methylbut-1-en-1-yl]oxy]benzoic acid [Mycobacterium tuberculosis]; 3-[[(1E)-1-carboxybut-1-en-1-yl]oxy]benzoic acid [Mycobacterium tuberculosis]; 3-[[(1E)-1-carboxyprop-1-en-1-yl]oxy]-2-hydroxybenzoic acid [Mycobacterium tuberculosis]; 3-[[(1E)-1-carboxyprop-1-en-1-yl]oxy]-4-hydroxybenzoic acid [Mycobacterium tuberculosis]; 3-[[(1E)-1-carboxyprop-1-en-1-yl]oxy]benzoic acid [Mycobacterium tuberculosis]; 3-[[(E)-1-carboxy-2-(2-chlorophenyl)ethenyl]oxy]-2-hydroxybenzoic acid [Mycobacterium tuberculosis]; 3-[[(E)-1-carboxy-2-(2-methylphenyl)ethenyl]oxy]-2-hydroxybenzoic acid [Mycobacterium tuberculosis]; 3-[[(E)-1-carboxy-2-(3-chlorophenyl)ethenyl]oxy]-2-hydroxybenzoic acid [Mycobacterium tuberculosis]; 3-[[(E)-1-carboxy-2-(3-methylphenyl)ethenyl]oxy]-2-hydroxybenzoic acid [Mycobacterium tuberculosis]; 3-[[(E)-1-carboxy-2-(4-chlorophenyl)ethenyl]oxy]-2-hydroxybenzoic acid [Mycobacterium tuberculosis]; 3-[[(E)-1-carboxy-2-(4-methylphenyl)ethenyl]oxy]-2-hydroxybenzoic acid [Mycobacterium tuberculosis]; 3-[[(E)-1-carboxy-2-phenylethenyl]oxy]-2-hydroxybenzoic acid [Mycobacterium tuberculosis]; 3-[[(E)-1-carboxy-2-phenylethenyl]oxy]-4-hydroxybenzoic acid [Mycobacterium tuberculosis]; 3-[[(E)-1-carboxy-2-phenylethenyl]oxy]benzoic acid [Mycobacterium tuberculosis]; 3-[[(E)-2-(2-bromophenyl)-1-carboxyethenyl]oxy]-2-hydroxybenzoic acid [Mycobacterium tuberculosis]
Inhibitors (-): 3-[[(E)-2-(3-bromophenyl)-1-carboxyethenyl]oxy]-2-hydroxybenzoic acid [Mycobacterium tuberculosis]; 3-[[(E)-2-(4-bromophenyl)-1-carboxyethenyl]oxy]-2-hydroxybenzoic acid [Mycobacterium tuberculosis]; 4,4'-sulfonylbis(2,6-dinitrophenol) [Pseudomonas aeruginosa, Yersinia enterocolitica]; 4,6-dinitro-2-oxo-1,3-benzoxathiol-5-yl methyl carbonate [Pseudomonas aeruginosa]; 4,6-dinitro-2-oxo-2H-1,3-benzoxathiol-5-yl methyl carbonate [Yersinia enterocolitica]; 4-(azidomethyl)-3-(1-carboxyethoxy)benzoic acid [Yersinia enterocolitica]; 4-amino-3-(1-carboxyethoxy)benzoic acid [Yersinia enterocolitica]; 5-[(2-carboxyphenyl)sulfamoyl]-2-hydroxybenzoic acid [Pseudomonas aeruginosa]; 5-[(2-carboxyphenyl)sulfamoyl]-2-methylbenzoic acid [Yersinia enterocolitica]; methyl 2-hydroxy-3-([(1E)-3-methoxy-3-oxo-1-[2-(trifluoromethyl)phenyl]prop-1-en-2-yl]oxy)benzoate [Mycobacterium tuberculosis]; methyl 2-hydroxy-3-([(1E)-3-methoxy-3-oxo-1-[3-(trifluoromethyl)phenyl]prop-1-en-2-yl]oxy)benzoate [Mycobacterium tuberculosis]; methyl 2-hydroxy-3-([(1E)-3-methoxy-3-oxo-1-[4-(trifluoromethyl)phenyl]prop-1-en-2-yl]oxy)benzoate [Mycobacterium tuberculosis]; methyl 2-hydroxy-3-[[(1E)-3-methoxy-1-(2-methylphenyl)-3-oxoprop-1-en-2-yl]oxy]benzoate [Mycobacterium tuberculosis]; methyl 2-hydroxy-3-[[(1E)-3-methoxy-1-(3-methylphenyl)-3-oxoprop-1-en-2-yl]oxy]benzoate [Mycobacterium tuberculosis]; methyl 2-hydroxy-3-[[(1E)-3-methoxy-1-(4-methylphenyl)-3-oxoprop-1-en-2-yl]oxy]benzoate [Mycobacterium tuberculosis]; methyl 3-([(1E)-1-[2-(acetyloxy)phenyl]-3-methoxy-3-oxoprop-1-en-2-yl]oxy)-2-hydroxybenzoate [Mycobacterium tuberculosis]; methyl 3-([(1E)-1-[3-(acetyloxy)phenyl]-3-methoxy-3-oxoprop-1-en-2-yl]oxy)-2-hydroxybenzoate [Mycobacterium tuberculosis]; methyl 3-([(1E)-1-[4-(acetyloxy)phenyl]-3-methoxy-3-oxoprop-1-en-2-yl]oxy)-2-hydroxybenzoate [Mycobacterium tuberculosis]; methyl 3-[[(1E)-1-(2-bromophenyl)-3-methoxy-3-oxoprop-1-en-2-yl]oxy]-2-hydroxybenzoate [Mycobacterium tuberculosis]; methyl 3-[[(1E)-1-(2-chlorophenyl)-3-methoxy-3-oxoprop-1-en-2-yl]oxy]-2-hydroxybenzoate [Mycobacterium tuberculosis]; methyl 3-[[(1E)-1-(3-bromophenyl)-3-methoxy-3-oxoprop-1-en-2-yl]oxy]-2-hydroxybenzoate [Mycobacterium tuberculosis]; methyl 3-[[(1E)-1-(3-chlorophenyl)-3-methoxy-3-oxoprop-1-en-2-yl]oxy]-2-hydroxybenzoate [Mycobacterium tuberculosis]; methyl 3-[[(1E)-1-(4-bromophenyl)-3-methoxy-3-oxoprop-1-en-2-yl]oxy]-2-hydroxybenzoate [Mycobacterium tuberculosis]; methyl 3-[[(1E)-1-(4-chlorophenyl)-3-methoxy-3-oxoprop-1-en-2-yl]oxy]-2-hydroxybenzoate [Mycobacterium tuberculosis]; inhibitor structure-function realtionship and molecular docking; inhibitor structure-function relationship and molecular docking [Mycobacterium tuberculosis, Yersinia enterocolitica, Yersinia pestis]; N-ethyl-3-(3-oxo-1,2-benzothiazol-2(3H)-yl)benzene-1-sulfonamide [Mycobacterium tuberculosis]; [4-carboxy-2-(1-carboxyethoxy)phenyl]methanaminium [Yersinia enterocolitica]
Ki: 0.0001 mM for 4,4'-sulfonylbis(2,6-dinitrophenol) (pH and temperature not specified in the publication) [Pseudomonas aeruginosa]; 0.0001 mM for 5-[(2-carboxyphenyl)sulfamoyl]-2-hydroxybenzoic acid (pH and temperature not specified in the publication) [Pseudomonas aeruginosa]; 0.00087 mM for 4,6-dinitro-2-oxo-1,3-benzoxathiol-5-yl methyl carbonate (pH and temperature not specified in the publication) [Pseudomonas aeruginosa]; 0.025 mM for 4,6-dinitro-2-oxo-2H-1,3-benzoxathiol-5-yl methyl carbonate (pH and temperature not specified in the publication) [Yersinia enterocolitica]; 0.16 mM for (4R,5R)-5-[(1-carboxyethenyl)oxy]-4-hydroxycyclohex-1-ene-1-carboxylic acid (pH and temperature not specified in the publication) [Yersinia enterocolitica]; 0.16 mM for (4R,5R)-5-[(1-carboxyethenyl)oxy]-4-hydroxycyclohex-1-ene-1-carboxylic acid (pH and temperature not specified in the publication, inhibition of salicylate synthase activity) [Pseudomonas aeruginosa]; 1.4 mM for 3-(1-carboxyethoxy)-4,5-dihydroxybenzoic acid (pH and temperature not specified in the publication) [Mycobacterium tuberculosis]; 1.7 mM for 3-[(1-carboxyethenyl)oxy]-4,5-dihydroxybenzoic acid (pH and temperature not specified in the publication) [Mycobacterium tuberculosis]; 3 mM for 3-[(2-carboxyprop-2-en-1-yl)oxy]-4,5-dihydroxybenzoic acid (pH and temperature not specified in the publication) [Mycobacterium tuberculosis]
Function: metabolism (the first committed step during the biosynthesis of siderophores, which are small molecules capable of chelating iron from the host organism, is the conversion of chorismate into isochorismate by isochorismate synthase (EC 5.4.4.2) and consequently to salicylate by isochorismate pyruvate-lyase (EC 4.2.99.21). Salicylate synthase converts chorismate into salicylate through a two-step reaction) [Pseudomonas aeruginosa]; metabolism (the first committed step during the biosynthesis of siderophores, which are small molecules capable of chelating iron from the host organism, is the conversion of chorismate into isochorismate by isochorismate synthase (EC 5.4.4.2) and consequently to salicylate by isochorismate pyruvate-lyase (EC 4.2.99.21). the bifunctional salicylate synthase converts chorismate into salicylate through a two-step reaction, exhibiting both isochorismate synthase (EC 5.4.4.2) and isochorismate lyase (EC 4.2.99.21) activities) [Yersinia pestis, Yersinia enterocolitica, Mycobacterium tuberculosis]; physiological function (the enzyme is involved in the biosynthesis of pyochelin. Chorismate-utilizing enzymes (CUE) such as chorismate mutase, anthranilate synthase, chorismate pyruvate-lyase, 4-amino-4-deoxychorismate synthase, isochorismate synthase and salicylate synthase are responsible for converting chorismate into various products necessary for the survival of bacteria) [Pseudomonas aeruginosa]; physiological function (the enzyme is involved in the biosynthesis of the siderophore mycobactin. Chorismate-utilizing enzymes (CUE) such as chorismate mutase, anthranilate synthase, chorismate pyruvate-lyase, 4-amino-4-deoxychorismate synthase, isochorismate synthase and salicylate synthase are responsible for converting chorismate into various products necessary for the survival of bacteria) [Mycobacterium tuberculosis]; physiological function (the enzyme is involved in the biosynthesis of the siderophore yersiniabactin. Chorismate-utilizing enzymes (CUE) such as chorismate mutase, anthranilate synthase, chorismate pyruvate-lyase, 4-amino-4-deoxychorismate synthase, isochorismate synthase and salicylate synthase are responsible for converting chorismate into various products necessary for the survival of bacteria) [Yersinia pestis, Yersinia enterocolitica]
Cloning: sequence comparisons [Pseudomonas aeruginosa]
Names used: IPL (UniProt) [Pseudomonas aeruginosa]; isochorismate-pyruvate lyase [Pseudomonas aeruginosa]; PchB [Pseudomonas aeruginosa]; salicylate synthase (EC 5.4.4.2 and 4.2.99.21) [Yersinia pestis, Yersinia enterocolitica, Mycobacterium tuberculosis]

Liu, Z.; Liu, F.; Aldrich, C.C. Stereocontrolled synthesis of a potential transition-state inhibitor of the salicylate synthase MbtI from Mycobacterium tuberculosis (2015), J. Org. Chem., 80, 6545-6552 .
Organisms: Mycobacterium tuberculosis, Mycobacterium tuberculosis ATCC 25618
Protein: mbtI (P9WFX1) [Mycobacterium tuberculosis, Mycobacterium tuberculosis ATCC 25618]
Reaction and mechanism: isochorismate = salicylate + pyruvate (overall reaction, salicylate sythase converts chorismate into salicylate via an isochorismate intermediate. In the second reaction, pyruvate is eliminated through an intramolecular [3,3]-sigmatropic rearrangement, formerly a retro-Ene reaction, to afford salicylic acid via bicyclic transition state TS2) [Mycobacterium tuberculosis]
Natural substrates and products: isochorismate -> salicylate + pyruvate [Mycobacterium tuberculosis, Mycobacterium tuberculosis ATCC 25618]
Substrates and products: the bifunctional salicylate synthase converts chorismate into salicylate through a two-step reaction, exhibiting both isochorismate synthase (EC 5.4.4.2) and isochorismate lyase (EC 4.2.99.21) activities [Mycobacterium tuberculosis, Mycobacterium tuberculosis ATCC 25618]
Metals and ions: Mg2+ (required) [Mycobacterium tuberculosis]
Function: metabolism (the bifunctional salicylate synthase converts chorismate into salicylate through a two-step reaction, exhibiting both isochorismate synthase (EC 5.4.4.2) and isochorismate lyase (EC 4.2.99.21) activities) [Mycobacterium tuberculosis]; physiological function (mycobactins are small-molecule iron chelators (siderophores) produced by Mycobacterium tuberculosis (Mtb) for iron mobilization. Siderophores are small-molecule iron chelators that scavenge iron from host tissues and uptake of heme through a specialized heme receptor followed by heme degradation to release the iron. The bifunctional salicylate synthase MbtI catalyzes the first step of mycobactin biosynthesis through the conversion of the primary metabolite chorismate into salicylic acid via isochorismate) [Mycobacterium tuberculosis]
Application: drug development (enzyme MbtI represents an appealing target for development of inhibitors of mycobactin biosynthesis since it is structurally and biochemically characterized, has no human orthologues, and is conditionally essential under iron-deficient conditions. Inhibitors are designed against the isochorismatase activity of the enzyme (EC 5.4.4.2)) [Mycobacterium tuberculosis]
Names used: MbtI [Mycobacterium tuberculosis]; salicylate synthase (EC 5.4.4.2 and 4.2.99.21) [Mycobacterium tuberculosis]

Zhou, Y.; Memelink, J.; Linthorst, H.J.M. An E. coli biosensor for screening of cDNA libraries for isochorismate pyruvate lyase-encoding cDNAs (2018), Mol. Genet. Genomics, 293, 1181-1190 .
Organisms: Arabidopsis thaliana, Arabidopsis thaliana ecotype Di-17
Natural substrates and products: isochorismate -> salicylate + pyruvate [Arabidopsis thaliana, Arabidopsis thaliana ecotype Di-17]
Substrates and products: incubation of chorismate with the combination of the recombinant proteins EntC (isochorismate synthase, EC 5.4.4.2) and His-PRXR1 results in enhanced levels of salicylate, in a His-PRXR1-dependent manner [Arabidopsis thaliana, Arabidopsis thaliana ecotype Di-17]
Metals and ions: Mg2+ (required) [Arabidopsis thaliana]
Function: physiological function (salicylic acid (SA) is an essential hormone for development and induced defense against biotrophic pathogens in plants. The formation of SA mainly derives from chorismate via isochorismate synthase (ICS, EC 5.4.4.2) and isochorismate pyruvate lyase (IPL, EC 4.2.99.21)-mediated steps in Arabidopsis thaliana) [Arabidopsis thaliana]
Variants: development of an Escherichia coli salicylate (SA) biosensor to screen for IPL activity based on the SalR regulator/psalA promoter combination from Acinetobacter sp. ADP1, to control the expression of the reporter luxCDABE. The sensing components, including the SA-inducible promoter PsalA, the reporter operon luxCDABE and the salR gene encoding the LysR-type regulator of salA, are subcloned from Acinetobacter ADPWH_lux into a plasmid vector. The biosensor is responsive to micromolar concentrations of exogenous SA, and to endogenous SA produced after transformation with a plasmid permitting IPTG-inducible expression of bacterial IPL in this biosensor strain. After screening a cDNA library constructed from turnip crinkle virus (TCV)-infected Arabidopsis thaliana ecotype Di-17, an enzyme, PRXR1, is identified as a putative IPL that converts isochorismate into SA [Arabidopsis thaliana]
Subunits: x * 38000, recombinant His-tagged PRXR1, SDS-PAGE [Arabidopsis thaliana]
pH optimum: 7 (assay at) [Arabidopsis thaliana]
Temperature optimum: 30 °C (assay at) [Arabidopsis thaliana]
Cloning: gene prxr1, Arabidopsis thaliana cDNA library screening using XL1-LUX, recombinant expression of His-tagged PRXR1 protein in Escherichia coli [Arabidopsis thaliana]
Purification: recombinant His-tagged PRXR1 protein from Escherichia coli by nickel affinity chromatography [Arabidopsis thaliana]
Names used: IPL [Arabidopsis thaliana]; isochorismate pyruvate lyase [Arabidopsis thaliana]; PRXR1 [Arabidopsis thaliana]